Curated chemical-gene interactions, Comparative Toxicogenomics Database
Organism: organism not stated

The compound results in increased expression of protein:
- BAK1, BAX, CASP9, PARP1 (PMID 25530474)
- TNF (PMID 18569384)

The compound results in increased expression of mRNA:
- BAK1, BAX, CASP9, PARP1 (PMID 25530474)

The compound results in increased phosphorylation of protein:
- MAPK8, MAPK9 (PMID 25530474)

Interactions in context:
- pyrazolanthrone inhibits the reaction [the compound results in increased expression of CASP9 protein] (PMID 25530474)
- pyrazolanthrone inhibits the reaction [the compound results in increased phosphorylation of MAPK8 protein] (PMID 25530474)
- pyrazolanthrone inhibits the reaction [the compound results in increased phosphorylation of MAPK9 protein] (PMID 25530474)
- pyrazolanthrone inhibits the reaction [the compound results in increased expression of PARP1 protein] (PMID 25530474)

Effects on cell and tissue processes:
- the compound results in increased positive regulation of apoptotic DNA fragmentation, in Pulmonary Alveoli, Epithelial Cells, Cell Line, Tumor (PMID 25530474)
- pyrazolanthrone inhibits the reaction [the compound results in increased positive regulation of apoptotic DNA fragmentation], in Pulmonary Alveoli, Epithelial Cells, Cell Line, Tumor (PMID 25530474)
- the compound results in increased positive regulation of intrinsic apoptotic signaling pathway, in Pulmonary Alveoli, Epithelial Cells, Cell Line, Tumor (PMID 25530474)
- pyrazolanthrone inhibits the reaction [the compound results in increased positive regulation of intrinsic apoptotic signaling pathway], in Pulmonary Alveoli, Epithelial Cells, Cell Line, Tumor (PMID 25530474)
- the compound results in increased positive regulation of release of cytochrome c from mitochondria, in Pulmonary Alveoli, Epithelial Cells, Cell Line, Tumor (PMID 25530474)

Compound: Asbestos, Serpentine (MeSH D017632)
